# THG1L
Organism: Homo sapiens
Identifier: Q9NWX6
Protein name: Probable tRNA(His) guanylyltransferase

Regulation collected from pathway and interaction resources:
1. ATM (Serine-protein kinase ATM) acts on THG1L [SPIKE; PMID 17525332]
2. Binding partners, no direction known: ELMOD1 [HPRD, SPIKE; PMID 16189514]; THG1L [DIP, HINT, IntAct; PMID 21059936, 33758037, 21516116, 25416956]

Intercellular roles and location: intracellular